Relations of Homo sapiens ARHGAP19 in PhosphoSitePlus, through Pathway Commons

ARHGAP19 has its phosphorylation controlled by AKT1 [PMID 18669648, 20736484, 21712546, 22115753, 22496350, 22617229 and 10 more]; CDK1 [PMID 19690332, 21983960, 23312004, 25159151, 29420299]; ROCK1 [PMID 18669648, 20736484, 21712546, 22115753, 22496350, 22617229 and 10 more].